RHEA:12312: dibenzothiophene sulfone monooxygenase

Enzyme classification: EC 1.14.14.22, dibenzothiophene sulfone monooxygenase
Equation: dibenzothiophene 5,5-dioxide + FMNH2 + NADH + O2 = 2'-hydroxybiphenyl-2-sulfinate + FMN + NAD(+) + H2O + H(+)
Left side:
- dibenzothiophene 5,5-dioxide [dibenzothiophene sulfone]: CHEBI:90356; formula C12H8O2S, charge 0; SMILES O=S1(=O)c2ccccc2-c2ccccc21
- FMNH2 [FMNH2(2−)]: CHEBI:57618; formula C17H21N4O9P, charge -2; SMILES Cc1cc2c(cc1C)N(C[C@H](O)[C@H](O)[C@H](O)COP(=O)([O-])[O-])c1[nH]c(=O)[nH]c(=O)c1N2
- NADH [NADH(2−)]: CHEBI:57945; formula C21H27N7O14P2, charge -2; SMILES NC(=O)C1=CN([C@@H]2O[C@H](COP(=O)([O-])OP(=O)([O-])OC[C@H]3O[C@@H](n4cnc5c(N)ncnc54)[C@H](O)[C@@H]3O)[C@@H](O)[C@H]2O)C=CC1
- O2 [dioxygen]: CHEBI:15379; formula O2, charge 0; SMILES O=O
Right side:
- 2'-hydroxybiphenyl-2-sulfinate: CHEBI:18218; formula C12H9O3S, charge -1; SMILES O=S([O-])c1ccccc1-c1ccccc1O
- FMN [FMN(3−)]: CHEBI:58210; formula C17H18N4O9P, charge -3; SMILES Cc1cc2nc3c(=O)[n-]c(=O)nc-3n(C[C@H](O)[C@H](O)[C@H](O)COP(=O)([O-])[O-])c2cc1C
- NAD(+) [NAD(1−)]: CHEBI:57540; formula C21H26N7O14P2, charge -1; SMILES NC(=O)c1ccc[n+]([C@@H]2O[C@H](COP(=O)([O-])OP(=O)([O-])OC[C@H]3O[C@@H](n4cnc5c(N)ncnc54)[C@H](O)[C@@H]3O)[C@@H](O)[C@H]2O)c1
- H2O [water]: CHEBI:15377; formula H2O, charge 0; SMILES O
- H(+) [hydron]: CHEBI:15378; formula H, charge 1; SMILES [H+]
Reaction SMILES (left to right): O=S1(=O)C2=C(C=CC=C2)C2=C\C=C/C=C\21.CC1=C(C)C=C2C(=C1)NC1=C(NC(=O)NC1=O)N2C[C@H](O)[C@H](O)[C@H](O)COP(=O)([O-])[O-].NC(=O)C1=CN([C@@H]2O[C@H](COP(=O)([O-])OP(=O)([O-])OC[C@H]3O[C@@H](N4C=NC5=C4N=CN=C5N)[C@H](O)[C@@H]3O)[C@@H](O)[C@H]2O)C=CC1.O=O>>O=S([O-])C1=CC=CC=C1C1=CC=CC=C1O.CC1=C(C)C=C2C(=C1)/N=C1/C(=O)[N-]C(=O)N=C1N2C[C@H](O)[C@H](O)[C@H](O)COP(=O)([O-])[O-].NC(=O)C1=CC=C[N+]([C@@H]2O[C@H](COP(=O)([O-])OP(=O)([O-])OC[C@H]3O[C@@H](N4C=NC5=C4N=CN=C5N)[C@H](O)[C@@H]3O)[C@@H](O)[C@H]2O)=C1.[H]O[H].[H+]
Status: approved, chemically balanced.
Gene Ontology function: GO:0018679 dibenzothiophene sulfone monooxygenase (NADH) activity
Cross-references: MetaCyc RXN-20709; KEGG R11164
Comment: Multi-step reaction: RHEA:67852 + RHEA:19489 + RHEA:19761

Enzymes curated in Swiss-Prot (3 proteins, 3 organisms):
- Rhodococcus qingshengii: dszA, Dibenzothiophene-sulfone monooxygenase (P54995; experimental; PMID:9634856)
- Rhodococcus erythropolis (Arthrobacter picolinophilus): dszA, Dibenzothiophene-sulfone monooxygenase (Q0ZIH7; curator inference; PMID:16810451)
- Rhodococcus erythropolis (strain XP): dszA, Dibenzothiophene-sulfone monooxygenase (Q6WNP3; curator inference; PMID:16820450)

Literature: PMID:16243275, PMID:28784589, PMID:16232672, PMID:16232919, PMID:9634856, PMID:27120486
